1,5-bis(2,3-dimethoxyphenyl)penta-1,4-dien-3-one
Homo sapiens, Comparative Toxicogenomics Database, MeSH C560296

1,5-bis(2,3-dimethoxyphenyl)penta-1,4-dien-3-one results in increased expression of mRNA:
- ATF4, DDIT3, HSPA5, XBP1 (PMID 21504179)

1,5-bis(2,3-dimethoxyphenyl)penta-1,4-dien-3-one results in increased expression of protein:
- ATF4, DDIT3, HSPA5, XBP1 (PMID 21504179)

1,5-bis(2,3-dimethoxyphenyl)penta-1,4-dien-3-one results in increased cleavage of protein:
- CASP3, CASP9 (PMID 21504179)

1,5-bis(2,3-dimethoxyphenyl)penta-1,4-dien-3-one results in increased phosphorylation of protein:
- JUN, TP53 (PMID 21504179)

Interactions in context:
- DDIT3 protein results in increased susceptibility to 1,5-bis(2,3-dimethoxyphenyl)penta-1,4-dien-3-one (PMID 21504179)

Effects on cell and tissue processes:
- 1,5-bis(2,3-dimethoxyphenyl)penta-1,4-dien-3-one results in increased apoptotic process, in Lung, Cell Line, Tumor (PMID 21504179)
- DDIT3 mutant form inhibits the reaction [1,5-bis(2,3-dimethoxyphenyl)penta-1,4-dien-3-one results in increased apoptotic process], in Lung, Cell Line, Tumor (PMID 21504179)
- 1,5-bis(2,3-dimethoxyphenyl)penta-1,4-dien-3-one results in decreased cell population proliferation, in Lung, Cell Line, Tumor (PMID 21504179)
